# hsa-miR-30a-5p

Organism: Mus musculus
Source: miRTarBase
Content: experimentally tested microRNA to target interactions; genes are those of the organism named

Repressed targets with strong evidence (2):
- Hspa5 (heat shock protein family A (Hsp70) member 5): Luciferase reporter assay (site UAUAGCCCAAGUGGCUGUUUACU, UAAUAUUAAACCACAGGCUCAUU); PMID 26301516
- Snai1 (snail family zinc finger 1): Luciferase reporter assay, Western blot (site gccccgggagaaagauguuuacauu); Luciferase reporter assay, Western blot; PMID 22227196, 27212164
